EC 1.1.1.1: alcohol dehydrogenase (BRENDA) (part 20 of 39)

KM (continued):
- 0.04 mM for 12-hydroxydodecanoate (enzyme form ADH-3); Coturnix coturnix [Nussrallah 1989]
- 0.04 mM for 4-hydroxymethylpyrene (isozyme ADH2, at 21-23°C); Homo sapiens [Kollock 2008]
- 0.04 mM for 5alpha-androstan-17beta-ol-3-one (isoenzyme 1); Rattus norvegicus [Mezey 1983]
- 0.04 mM for Cyclohexanol (isoenzyme BB-ADH); Mesocricetus auratus [Keung 1996]
- 0.04 mM for n-Hexanol (isoenzyme BB-ADH); Mesocricetus auratus [Keung 1996]
- 0.04 mM for NAD+ (isoenzyme ADH-2, pH 10.0 and pH 7.5); Rattus norvegicus [Julia 1987]
- 0.04 mM for NAD+ (isozyme ADH II, pH 8.5, 25°C); Acetobacter pasteurianus [Chinnawirotpisan 2003]
- 0.04 mM for NADH (65°C, pH 5.0); Sulfolobus acidocaldarius [Pennacchio 2013a]
- 0.04 mM for NADH (carboxymethylated enzyme, at 55°C); Saccharolobus solfataricus [Raia 1996]
- 0.042 mM for NADH (mutant enzyme ADH1-1S1108); Zea mays [Osterman 1993]
- 0.043 mM for octanal (enzyme form ADH-2); Coturnix coturnix [Nussrallah 1989]
- 0.044 mM for NAD+ (isoenzyme 4); Rattus norvegicus [Mezey 1983]
- 0.044 mM for Pentanol; Homo sapiens [Yin 1990]
- 0.045 mM for Cyclohexanol (in the presence of 3 mM NAD+, in 0.1 M glycine-NaOH, pH 9.2, at 65°C); Saccharolobus solfataricus [Raia 2001]
- 0.045 mM for Cyclohexanol (native enzyme, at 55°C); Saccharolobus solfataricus [Raia 1996]
- 0.046 mM for 5beta-androstan-17beta-ol-3-one (pH 7.3, 37°C, ADH1C*2 (gamma2gamma2)); Homo sapiens [Plapp 2003]
- 0.046 mM for benzyl alcohol; Equus caballus [Ryzewski 1977]
- 0.047 mM for 12-hydroxydodecanoate; Homo sapiens [Yin 1990]
- 0.047 mM for 5beta-Pregnan-21-ol-3,20-dione hemisuccinate; Equus caballus [Ryzewski 1977]
- 0.048 mM for 12-hydroxydodecanoate; Homo sapiens [Kedishvili 1995]
- 0.048 mM for NADH (25°C, pH 7.0); Leifsonia sp. [Inoue 2005]
- 0.049 mM for ethanol; Homo sapiens [Yin 1984]
- 0.049 mM for ethanol (isoenzyme beta1,beta1); Homo sapiens [Bosron 1983]
- 0.05 mM for 12-hydroxydodecanoate (isoenzyme BB-ADH and isoenzyme ADH-TT); Mesocricetus auratus [Keung 1996]
- 0.05 mM for all-trans-retinol (isoenzyme AA-ADH); Mesocricetus auratus [Keung 1996]
- 0.05 mM for benzyl alcohol (isoenzyme ADH-3, pH 10.0); Rattus norvegicus [Julia 1987]
- 0.05 mM for NAD+ (isoenzyme ADH-1, pH 7.5); Rattus norvegicus [Julia 1987]
- 0.05 mM for NAD+ (pH 9.0, 60°C, recombinant enzyme); Oenococcus oeni [Elleuche 2013]
- 0.05 mM for NADH (45°C, pH 6.1, cosubstrate: 3-hydroxy-2-butanone, mutant enzyme K249G/H255R); Pyrococcus furiosus [Campbell 2010]
- 0.05 mM for pentan-2-ol; Saccharolobus solfataricus [Rella 1987]
- 0.051 mM for NADH (isoenzyme 4); Rattus norvegicus [Mezey 1983]
- 0.053 mM for acetaldehyde; Aspergillus nidulans [Creaser 1985]
- 0.0531 mM for NAD+ (pH 10.8); Oryctolagus cuniculus [Hoshino 1985]
- 0.055 mM for butan-1-ol; Saccharolobus solfataricus [Rella 1987]
- 0.056 mM for 12-Hydroxydodecanoic acid; Homo sapiens [Dafeldecker 1986]
- 0.056 mM for ethanol; Picrophilus torridus [Hess 2008]
- 0.057 mM for NAD+ (isoenzyme 1); Rattus norvegicus [Mezey 1983]
- 0.058 mM for 5beta-androstan-3beta-ol-17-one (pH 7.3, 37°C, ADH1C*2 (gamma2gamma2)); Homo sapiens [Plapp 2003]
- 0.059 mM for 1-hydroxymethyl-8-methylpyrene (isozyme ADH1C, at 21-23°C); Homo sapiens [Kollock 2008]
- 0.059 mM for acetaldehyde (40°C, pH 9.0, 50 mM Tris-HCl, 4 M NaCl); Natronomonas pharaonis [Cao 2008]
- 0.059 mM for all-trans-retinol (oxidation with NAD+); Equus caballus [Pocker 1996]
- 0.059 mM for NAD+; Saccharomyces cerevisiae [Drewke 1988]
- 0.06 mM for 12-hydroxydodecanoate (isoenzyme AA-ADH); Mesocricetus auratus [Keung 1996]
- 0.06 mM for 16-hydroxyhexadecanoate (0.1 M glycine-NaOH buffer, pH 10.0, 25°C); Homo sapiens [Ditlow 1984]
- 0.06 mM for butanol (pyrazole-insensitive enzyme, pH 7.5); Saimiri sciureus [Dafeldecker 1981a]
- 0.06 mM for Butyraldehyde; Equus caballus [Ryzewski 1977]
- 0.06 mM for ethanol; Hafnia alvei [Nosova 1997]
- 0.062 mM for NADH (alcohol dehydrogenase domain, 60°C, pH 6.0, presence of 0.1 mM Zn2+); Parageobacillus thermoglucosidasius [Extance 2013]
- 0.063 mM for NAD+ (45°C, pH 8.8, cosubstrate: 2,3-butanediol, wild-type enzyme); Pyrococcus furiosus [Campbell 2010]
- 0.063 mM for NAD+ (recombinant allozyme Ile308, pH 7.5, 25°C); Homo sapiens [Stroemberg 2002]
- 0.064 mM for 3beta-7alpha-dihydroxy-5beta-cholanoate (isoenzyme 2); Rattus norvegicus [Mezey 1983]
- 0.066 mM for 12-oxolauric acid methyl ester (wild-type, pH 8.0, 60°C); Geobacillus stearothermophilus [Kirmair 2015]
- 0.066 mM for 3beta-7alpha-dihydroxy-5beta-cholanoate (isoenzyme 1); Rattus norvegicus [Mezey 1983]
- 0.066 mM for NADP+ (cosubstrate 1-phenylethanol, pH 9.0, 70°C); Thermococcus kodakarensis [Wu 2013]
- 0.07 mM for (S)-2-pentanol (wild type enzyme, in 0.1 M glycine-NaOH buffer (pH 10.5), at 65°C); Saccharolobus solfataricus [Pennacchio 2009]
- 0.07 mM for 4-methoxybenzyl alcohol (wild type enzyme, in 0.1 M glycine-NaOH buffer (pH 10.5), at 65°C); Saccharolobus solfataricus [Pennacchio 2009]
- 0.07 mM for benzaldehyde (mutant enzyme W95L, in 0.1 M glycine-NaOH buffer (pH 10.5), at 65°C); Saccharolobus solfataricus [Pennacchio 2009]
- 0.07 mM for Butyraldehyde (wild type enzyme, in 0.1 M glycine-NaOH buffer (pH 10.5), at 65°C); Saccharolobus solfataricus [Pennacchio 2009]
- 0.07 mM for n-butanol (isoenzyme AA-ADH); Mesocricetus auratus [Keung 1996]
- 0.071 mM for 3beta-7alpha-dihydroxy-5beta-cholanoate (isoenzyme 4); Rattus norvegicus [Mezey 1983]
- 0.071 mM for NADH (isoenzyme 2); Rattus norvegicus [Mezey 1983]
- 0.071 mM for NADH (pH 6.0, temperature not specified in the publication); Haloferax volcanii [Timpson 2012]
- 0.072 mM for NADH (pH 6, 60°C); Pyrobaculum calidifontis [Ashraf 2017a]
- 0.072 mM for NADH (wild-type, pH 8.0, 60°C); Geobacillus stearothermophilus [Kirmair 2015]
- 0.073 mM for NAD+ (enzyme form ADH I); Zymomonas mobilis [Kinoshita 1985]
- 0.074 mM for NAD+ (oxidation of ethanol); Megalodesulfovibrio gigas [Hensgens 1993]
- 0.074 mM for NAD+ (recombinant allozyme Val308, pH 7.5, 25°C); Homo sapiens [Stroemberg 2002]
- 0.076 mM for 1-hydroxymethylpyrene (isozyme ADH2, at 21-23°C); Homo sapiens [Kollock 2008]
- 0.076 mM for NAD+; Meyerozyma guilliermondii [Indrati 1992]
- 0.076 mM for NADH (isoenzyme 1); Rattus norvegicus [Mezey 1983]
- 0.078 mM for NADP+ (45°C, pH 8.8, cosubstrate: 2,3-butanediol, mutant enzyme K249G/H255R); Pyrococcus furiosus [Campbell 2010]
- 0.08 mM for 1-butanol (wild type enzyme, in 0.1 M glycine-NaOH buffer (pH 10.5), at 65°C); Saccharolobus solfataricus [Pennacchio 2009]
- 0.08 mM for 1-Pentanol (isoenzyme ADH-3, pH 10.0); Rattus norvegicus [Julia 1987]
- 0.08 mM for Octanol (isoenzyme alpha,gamma1); Homo sapiens [Wagner 1983]
- 0.085 mM for acetaldehyde (isoenzyme beta1,beta1); Homo sapiens [Yin 1984]
- 0.085 mM for acetaldehyde (isoenzyme beta1,beta1, 0.1 M sodium phosphate buffer, pH 7.5, at 25 °C); Homo sapiens [Burnell 1989]
- 0.085 mM for Hexanol (recombinant isozyme ADH1, pH 7.5, 25°C); Mus musculus [Martras 2004b]
- 0.085 mM for NADH (wild-type enzyme ADH1-1S); Zea mays [Osterman 1993]
- 0.086 mM for 12-hydroxylauric acid methyl ester (wild-type, pH 8.0, 60°C); Geobacillus stearothermophilus [Kirmair 2015]
- 0.086 mM for acetaldehyde (enzyme form ADH I); Zymomonas mobilis [Kinoshita 1985]
- 0.089 mM for NAD+ (cosubstrate 1-phenylethanol, pH 9.0, 70°C); Thermococcus kodakarensis [Wu 2013]
- 0.09 mM for Anisaldehyde; Saccharolobus solfataricus [Ammendola 1992]
- 0.09 mM for butanol (pyrazole-sensitive enzyme, pH 10.0); Saimiri sciureus [Dafeldecker 1981a]
- 0.09 mM for NADH (cosubstrate butanal, pH 7.0, 30°C); Mycobacterium sp. [Takeda 2014]
- 0.09 mM for Pentanol (0.1 M glycine-NaOH buffer, pH 10.0, 25°C); Homo sapiens [Ditlow 1984]
- 0.09 mM for trans-cinnamaldehyde (mutant enzyme W95L,, in 0.1 M glycine-NaOH buffer (pH 10.5), at 65°C); Saccharolobus solfataricus [Pennacchio 2009]
- 0.091 mM for butanol; Equus caballus [Ryzewski 1977]
- 0.091 mM for NADH (isoenzyme 3); Rattus norvegicus [Mezey 1983]
- 0.097 mM for NAD+ (pH 8.8, 45°C, mutant enzyme G211InsC); Pyrococcus furiosus [Solanki 2017]
- 0.097 mM for NADH (pH 6.1, 70°C); Pyrococcus furiosus [Machielsen 2006]
- 0.099 mM for NAD+ (isoenzyme 2); Rattus norvegicus [Mezey 1983]
- 0.1 mM for 1-Octanol (isoenzyme ADH-2); Rattus norvegicus [Julia 1987]
- 0.1 mM for 12-hydroxydodecanoate; Homo sapiens [Wagner 1984]
- 0.1 mM for 12-hydroxydodecanoate (isoenzyme ADH-1, pH 10.0); Rattus norvegicus [Julia 1987]
- 0.1 mM for 12-hydroxylauric acid methyl ester (mutant C257L, pH 8.0, 60°C); Geobacillus stearothermophilus [Kirmair 2015]
- 0.1 mM for acetaldehyde (pyrazole-sensitive enzyme, pH 7.0); Saimiri sciureus [Dafeldecker 1981a]
- 0.1 mM for NAD+; Triticum turgidum, Triticum monococcum [Langston 1980, Langston 1979]
- 0.1 mM for NAD+ (at pH 9.0 in bis-Tris propane buffer); Euglena gracilis [Palma-Gutierrez 2008]
- 0.1 mM for NAD+ (isoenzyme ADH-3); Rattus norvegicus [Julia 1987]
- 0.1 mM for NAD+ (pH 8.8, 45°C, mutant enzyme G211S); Pyrococcus furiosus [Solanki 2017]
- 0.105 mM for NADH (cosubstrate acetoin, pH 6.0, 70°C); Thermococcus kodakarensis [Wu 2013]
- 0.105 mM for NADH (isoenzyme beta2,beta2); Homo sapiens [Wagner 1984]
- 0.106 mM for 2-hydroxymethylpyrene (isozyme ADH3, at 21-23°C); Homo sapiens [Kollock 2008]
- 0.108 mM for Butyraldehyde (wild-type, pH 8.0, 60°C); Geobacillus stearothermophilus [Kirmair 2015]
- 0.11 mM for 13-cis-retinal (oxidation with NAD+); Equus caballus [Pocker 1996]
- 0.11 mM for 2,2-dichloroacetophenone (65°C, pH 5.0); Sulfolobus acidocaldarius [Pennacchio 2013a]
- 0.11 mM for cinnamyl alcohol (pH 7.7, 60°C); Geobacillus stearothermophilus [Pennacchio 2013b]
- 0.11 mM for NAD+ (enzyme form ADH II); Zymomonas mobilis [Kinoshita 1985]
- 0.11 mM for NADH; Chlamydomonas moewusii [Grondal 1983]
- 0.113 mM for NADH (cosubstrate acetoin, pH 6.0, 70°C); Thermococcus kodakarensis [Wu 2013]
- 0.113 mM for NADP+ (cosubstrate 2,3-butanediol, pH 9.0, 70°C); Thermococcus kodakarensis [Wu 2013]
- 0.115 mM for NAD+ (isoenzyme 2); Rattus norvegicus [Mezey 1983]
- 0.12 mM for 4-bromobenzyl alcohol (native enzyme, at 55°C); Saccharolobus solfataricus [Raia 1996]
- 0.12 mM for 4-bromobenzylalcohol (in the presence of 3 mM NAD+, in 0.1 M glycine-NaOH, pH 9.2, at 65°C); Saccharolobus solfataricus [Raia 2001]
- 0.12 mM for 4-methoxybenzyl alcohol (wild type enzyme, in 0.1 M glycine-NaOH buffer (pH 10.5), at 65°C); Saccharolobus solfataricus [Pennacchio 2009]
- 0.12 mM for benzyl alcohol (mutant enzyme W95L, in 0.1 M glycine-NaOH buffer (pH 10.5), at 65°C); Saccharolobus solfataricus [Pennacchio 2009]
- 0.12 mM for NAD+ (25°C, pH 7.0); Leifsonia sp. [Inoue 2005]
- 0.12 mM for NAD+ (pH 8.8, 45°C, mutant enzyme G211InsA); Pyrococcus furiosus [Solanki 2017]
- 0.122 mM for NADH; Saccharomyces cerevisiae [Drewke 1988]
- 0.123 mM for 5beta-androstan-3beta-ol-17 one (isoenzyme 4); Rattus norvegicus [Mezey 1983]
- 0.125 mM for 5beta-androstan-3beta-ol-17 one (isoenzyme 2); Rattus norvegicus [Mezey 1983]
- 0.125 mM for NAD+; Chlamydomonas moewusii [Grondal 1983]
- 0.127 mM for NAD+ (cosubstrate 2,3-butanediol, pH 9.0, 70°C); Thermococcus kodakarensis [Wu 2013]
- 0.128 mM for 3beta,12alpha-dihydroxy-5beta-cholanoate (isoenzyme 2); Rattus norvegicus [Mezey 1983]
- 0.13 mM for Butyraldehyde (mutant enzyme W95L, in 0.1 M glycine-NaOH buffer (pH 10.5), at 65°C); Saccharolobus solfataricus [Pennacchio 2009]
- 0.13 mM for furfural (mutant S110P/Y295C, pH 6.7, 30°C); Saccharomyces cerevisiae [Laadan 2014]
- 0.13 mM for Hexanol; Homo sapiens [Kedishvili 1995]
- 0.13 mM for N-benzyl-3-pyrrolidinone (pH 6.0); Magnusiomyces capitatus [Yamada-Onodera 2007]
- 0.13 mM for NAD+ (in 200 mM bicine, pH 9.0, at 60°C); Thermus sp. [Hoellrigl 2008]
- 0.131 mM for 4-methoxyphenylacetone (pH 8.0, 60°C); Aeropyrum pernix [Hirakawa 2004]
- 0.136 mM for NAD+ (23°C); Brassica napus [Stiborova 1979]
- 0.137 mM for 13-cis-retinal (reduction with NADH); Equus caballus [Pocker 1996]
- 0.14 mM for 3-bromobenzyl alcohol (native enzyme, at 55°C); Saccharolobus solfataricus [Raia 1996]
- 0.14 mM for 3-bromobenzylalcohol (in the presence of 3 mM NAD+, in 0.1 M glycine-NaOH, pH 9.2, at 65°C); Saccharolobus solfataricus [Raia 2001]
- 0.14 mM for 4-chloroacetophenone (pH 6.0, 37°C, recombinant enzyme expressed from Hansenula polymorpha); Rhodococcus ruber [Giersberg 2012]
- 0.14 mM for 4-methoxybenzaldehyde (in 50 mM Tris-HCl (pH 7.5) containing 0.2 mM NADH + H+, at 65°C); Saccharolobus solfataricus [Raia 2001]
- 0.14 mM for 4-methoxybenzaldehyde (native enzyme, at 55°C); Saccharolobus solfataricus [Raia 1996]
- 0.14 mM for 5beta-androstan-3beta-ol-17 one (isoenzyme 3); Rattus norvegicus [Mezey 1983]
- 0.14 mM for capronaldehyde (pH 6.0, 37°C, recombinant enzyme expressed from Arxula adeninivorans); Rhodococcus ruber [Giersberg 2012]
- 0.147 mM for 1-Hexanol (pH 8.0, 60°C); Aeropyrum pernix [Hirakawa 2004]
- 0.147 mM for 2-decanone (pH 8.0, 60°C); Aeropyrum pernix [Hirakawa 2004]
- 0.147 mM for ethanol (20°C, pH 9.0); Flavobacterium frigidimaris [Kazuoka 2007]
- 0.148 mM for benzaldehyde; Equus caballus [Ryzewski 1977]
- 0.149 mM for 3beta,7alpha,12alpha-trihydroxy-5beta-cholanoate (isoenzyme I); Rattus norvegicus [Mezey 1983]
- 0.15 mM for benzyl alcohol; Homo sapiens [Yin 1990]
- 0.15 mM for ethanol; Megalodesulfovibrio gigas [Hensgens 1993]
- 0.155 mM for NAD+ (27°C); Brassica napus [Stiborova 1979]
- 0.157 mM for (S)-2-phenylpropanol; Brevibacterium sp. [Hirano 2005]
- 0.16 mM for 3beta,12alpha-dihydroxy-5beta-cholanoate (isoenzyme 3); Rattus norvegicus [Mezey 1983]
- 0.16 mM for 3beta,7alpha,12alpha-trihydroxy-5beta-cholanoate (isoenzyme 2); Rattus norvegicus [Mezey 1983]
- 0.16 mM for 9-cis-retinal (oxidation with NAD+); Equus caballus [Pocker 1996]
- 0.16 mM for NADH (65°C, pH 5.5); Sulfolobus acidocaldarius [Pennacchio 2010a]
- 0.16 mM for NADH (pH 5.5, 65°C); Sulfolobus acidocaldarius [Pennacchio 2010a]
- 0.164 mM for 5beta-androstan-3beta-ol-17 one (isoenzyme 1); Rattus norvegicus [Mezey 1983]
- 0.166 mM for ethanol (recombinant His-tagged wild-type enzyme, pH 7.5, temperature not specified in the publication); Arabidopsis thaliana [Dumont 2018]
- 0.168 mM for ethanol (30°C, pH 9.0); Flavobacterium frigidimaris [Kazuoka 2007]
- 0.17 mM for 1-butanol (isoenzyme ADH-3, pH 10.0); Rattus norvegicus [Julia 1987]
- 0.17 mM for NAD+; Sporotrichum pulverulentum [Rudge 1986]
- 0.17 mM for Valeraldehyde (pH 6.0, 37°C, recombinant enzyme expressed from Saccharomyces cerevisiae); Rhodococcus ruber [Giersberg 2012]
- 0.18 mM for (S)-2-octanol; Equus caballus [Adolph 1991]
- 0.18 mM for ethanol (pyrazole-sensitive enzyme, pH 7.5); Saimiri sciureus [Dafeldecker 1981a]
- 0.18 mM for NAD+ (65°C, pH 10.5); Sulfolobus acidocaldarius [Pennacchio 2013a]
- 0.18 mM for NAD+ (isoenzyme beta1,beta1); Homo sapiens [Wagner 1984]
- 0.182 mM for 3beta,7alpha,12alpha-trihydroxy-5beta-cholanoate (isoenzyme 3); Rattus norvegicus [Mezey 1983]
- 0.185 mM for NAD+ (33°C); Brassica napus [Stiborova 1979]
- 0.19 mM for ethanol (10°C, pH 9.0); Flavobacterium frigidimaris [Kazuoka 2007]
- 0.19 mM for n-Propanol (2 mM zinc sulfate in 100 mM glycine-NaOH (pH 10.5) at 65°C); Saccharolobus solfataricus [Chong 2007]
- 0.19 mM for NAD+; Drosophila simulans [Juan 1981]
- 0.19 mM for NADH (45°C, pH 6.1, cosubstrate: 3-hydroxy-2-butanone, wild-type enzyme); Pyrococcus furiosus [Campbell 2010]
- 0.19 mM for phenylacetaldehyde (pH 6.0, 37°C, recombinant enzyme expressed from Saccharomyces cerevisiae); Rhodococcus ruber [Giersberg 2012]
- 0.194 mM for acetaldehyde; Meyerozyma guilliermondii [Indrati 1992]
- 0.195 mM for NAD+; Candida sp. (in: Saccharomycetales) [Yabe 1992]
- 0.2 mM for 11-cis-retinal (reduction with NADH); Equus caballus [Pocker 1996]
- 0.2 mM for acetophenone (pH 6.0, 37°C, recombinant enzyme expressed from Hansenula polymorpha); Rhodococcus ruber [Giersberg 2012]
- 0.2 mM for benzaldehyde (carboxymethylated enzyme, at 55°C); Saccharolobus solfataricus [Raia 1996]
- 0.2 mM for NAD+; Drosophila virilis [Juan 1981]
- 0.2 mM for NAD+ (in 0.1 M glycine-NaOH, pH 9.2, at 65°C); Saccharolobus solfataricus [Raia 2001]
- 0.2 mM for NAD+ (isoenzyme ADH-1, pH 7.5); Rattus norvegicus [Julia 1987]
- 0.2 mM for NAD+ (mutant W87A, pH 7.0, 30°C); Geobacillus stearothermophilus [Nagel 2013]
- 0.2 mM for NAD+ (native enzyme, at 55°C); Saccharolobus solfataricus [Raia 1996]
- 0.2 mM for NADH (isozyme ADH I, pH 5.5, 25°C); Acetobacter pasteurianus [Chinnawirotpisan 2003]
- 0.2 mM for NADH (pH 8.0, 60°C, recombinant enzyme); Oenococcus oeni [Elleuche 2013]
- 0.2 mM for pentan-1-ol (enzyme form ADH-3); Coturnix coturnix [Nussrallah 1989]
- 0.2 mM for tryptophol (0.1 M glycine-NaOH buffer, pH 10.0, 25°C); Homo sapiens [Ditlow 1984]
- 0.21 mM for 1-Heptanol (mutant enzyme W95L, in 0.1 M glycine-NaOH buffer (pH 10.5), at 65°C); Saccharolobus solfataricus [Pennacchio 2009]
- 0.21 mM for NADH (mutant enzyme N249Y, at 65°C, in the presence of benzaldehyde); Saccharolobus solfataricus [Giordano 1999]
- 0.215 mM for 2-nonanone (pH 8.0, 60°C); Aeropyrum pernix [Hirakawa 2004]
- 0.217 mM for acetaldehyde (isoenzyme 3); Rattus norvegicus [Mezey 1983]
- 0.22 mM for (R)-2-pentanol (wild type enzyme, in 0.1 M glycine-NaOH buffer (pH 10.5), at 65°C); Saccharolobus solfataricus [Pennacchio 2009]
- 0.22 mM for acetaldehyde (wild-type, pH 6.7, 30°C); Saccharomyces cerevisiae [Laadan 2014]
- 0.22 mM for capronaldehyde (pH 6.0, 37°C, recombinant enzyme expressed from Saccharomyces cerevisiae); Rhodococcus ruber [Giersberg 2012]
- 0.224 mM for NAD+ (43°C); Brassica napus [Stiborova 1979]
- 0.225 mM for pentan-3-ol; Saccharolobus solfataricus [Rella 1987]
- 0.23 mM for 12-hydroxydodecanoate (0.1 M glycine-NaOH buffer, pH 10.0, 25°C); Homo sapiens [Ditlow 1984]
- 0.23 mM for 4-methoxybenzyl alcohol (wild type enzyme, at 65°C); Saccharolobus solfataricus [Giordano 1999]
- 0.23 mM for acetaldehyde (isoenzyme 2); Rattus norvegicus [Mezey 1983]
- 0.23 mM for Cyclohexanol (carboxymethylated enzyme, at 55°C); Saccharolobus solfataricus [Raia 1996]
- 0.23 mM for NAD+ (oxidation of ethanol); Coturnix coturnix [Nussrallah 1989]
- 0.23 mM for NAD+ (pH 8.8, 45°C, wild-type enzyme); Pyrococcus furiosus [Solanki 2017]
- 0.23 mM for trans-cinnamaldehyde (mutant enzyme W95L/N249Y, in 0.1 M glycine-NaOH buffer (pH 10.5), at 65°C); Saccharolobus solfataricus [Pennacchio 2009]
- 0.239 mM for NAD+ (wild-type, pH 8.0, 60°C); Geobacillus stearothermophilus [Kirmair 2015]
- 0.24 mM for 1-propanol (wild type enzyme, in 0.1 M glycine-NaOH buffer (pH 10.5), at 65°C); Saccharolobus solfataricus [Pennacchio 2009]
- 0.24 mM for acetaldehyde (isoenzyme beta2,beta2, 0.1 M sodium phosphate buffer, pH 7.5, 25°C); Homo sapiens [Burnell 1989]
- 0.24 mM for acetaldehyde (isoenzyme gamma2,gamma2); Homo sapiens [Yin 1984]
- 0.24 mM for acetaldehyde (isoenzymes beta2,beta2); Homo sapiens [Yin 1984]
- 0.24 mM for beta-NAD+ (in presence of 0.5 mM SDS); Saccharomyces cerevisiae [Abuin 2008]
- 0.24 mM for butanol; Homo sapiens [Yin 1990]
- 0.24 mM for NAD+ (65°C); Thermus thermophilus [Pennacchio 2008]
- 0.24 mM for NAD+ (pH 10.5, 65°C); Thermus thermophilus [Pennacchio 2008]
- 0.242 mM for 9-cis-retinal (reduction with NADH); Equus caballus [Pocker 1996]
- 0.243 mM for beta-NAD+ (in presence of 0.5 mM SDS); Saccharomyces cerevisiae [Abuin 2008]
- 0.248 mM for 3beta,12alpha-dihydroxy-5beta-cholanoate (isoenzyme 4); Rattus norvegicus [Mezey 1983]
- 0.248 mM for ethanol (40°C, pH 9.0); Flavobacterium frigidimaris [Kazuoka 2007]
- 0.25 mM for (+/-)-3-methylcyclohexanone; Saccharolobus solfataricus [Rella 1987]
- 0.25 mM for 2-ethoxyethanol (wild type enzyme, in 0.1 M glycine-NaOH buffer (pH 10.5), at 65°C); Saccharolobus solfataricus [Pennacchio 2009]
- 0.25 mM for 5beta-cholanic acid-3-one (pH 7.3, 37°C, ADH1C*2 (gamma2gamma2)); Homo sapiens [Plapp 2003]
- 0.25 mM for capronaldehyde (pH 6.0, 37°C, recombinant enzyme expressed from Hansenula polymorpha); Rhodococcus ruber [Giersberg 2012]
- 0.25 mM for NAD+ (isoenzyme ADH-1, pH 10.0); Rattus norvegicus [Julia 1987]
- 0.251 mM for ethanol (recombinant His-tagged mutant C243S, pH 7.5, temperature not specified in the publication); Arabidopsis thaliana [Dumont 2018]
- 0.257 mM for 13-cis-retinol (oxidation with NAD+); Equus caballus [Pocker 1996]
- 0.26 mM for 1-Pentanol (mutant enzyme W95L, in 0.1 M glycine-NaOH buffer (pH 10.5), at 65°C); Saccharolobus solfataricus [Pennacchio 2009]
- 0.26 mM for all-trans-retinal (oxidation with NAD+); Equus caballus [Pocker 1996]
- 0.26 mM for benzaldehyde (mutant enzyme N249Y, at 65°C); Saccharolobus solfataricus [Giordano 1999]
- 0.26 mM for benzyl alcohol (wild type enzyme, at 65°C); Saccharolobus solfataricus [Giordano 1999]
- 0.26 mM for benzyl alcohol (wild type enzyme, in 0.1 M glycine-NaOH buffer (pH 10.5), at 65°C); Saccharolobus solfataricus [Pennacchio 2009]
- 0.26 mM for ethanol; Saccharolobus solfataricus [Rella 1987]

References:
[Dafeldecker 1986] Dafeldecker, W.P.; Vallee, B.L. Organ-specific human alcohol dehydrogenase: isolation and characterization of isozymes from testis (1986), Biochem. Biophys. Res. Commun., 134, 1056-1063.
[Wagner 1983] Wagner, F.W.; Burger, A.R.; Vallee, B.L. Kinetic properties of human liver alcohol dehydrogenase: oxidation of alcohols by class I isoenzymes (1983), Biochemistry, 22, 1857-1863.
[Ditlow 1984] Ditlow, C.C.; Holmquist, B.; Morelock, M.M.; Vallee, B.L. Physical and enzymatic properties of a class II alcohol dehydrogenase isozyme of human liver: pi-ADH (1984), Biochemistry, 23, 6363-6368.
[Yin 1984] Yin, S.J.; Bosron, W.F.; Magnes, L.J.; Li, T.K. Human liver alcohol dehydrogenase: purification and kinetic characterization of the beta 2 beta 2, beta 2 beta 1, alpha beta 2, and beta 2 gamma 1 Oriental isoenzymes (1984), Biochemistry, 23, 5847-5853.
[Wagner 1984] Wagner, F.W.; Pares, X.; Holmquist, B.; Vallee, B.L. Physical and enzymatic properties of a class III isozyme of human liver alcohol dehydrogenase: chi-ADH (1984), Biochemistry, 23, 2193-2199.
[Bosron 1983] Bosron, W.F.; Magnes, L.J.; Li, T.K. Kinetic and electrophoretic properties of native and recombined isoenzymes of human liver alcohol dehydrogenase (1983), Biochemistry, 22, 1852-1857.
[Burnell 1989] Burnell, J.C.; Li, T.K.; Bosron, W.F. Purification and steady-state kinetic characterization of human liver beta 3 beta 3 alcohol dehydrogenase (1989), Biochemistry, 28, 6810-6815.
[Dafeldecker 1981a] Dafeldecker, W.P.; Pares, X.; Vallee, B.L.; Bosron, W.F.; Li, T.K. Simian liver alcohol dehydrogenase: isolation and characterization of isoenzymes from Saimiri sciureus (1981), Biochemistry, 20, 856-861.
[Adolph 1991] Adolph, H.W.; Maurer, P.; Schneider-Bernloehr, H.; Sartorius, C.; Zeppezauer, M. Substrate specificity and stereoselectivity of horse liver alcohol dehydrogenase. Kinetic evaluation of binding and activation parameters controlling the catalytic cycles of unbranched, acyclic secondary alcohols and ketones as substrates of the native and active-site-specific Co(II)-substituted enzyme (1991), Eur. J. Biochem., 201, 615-625.
[Ryzewski 1977] Ryzewski, C.N.; Pietruszko, R. Horse liver alcohol dehydrogenase SS: purification and characterization of the homogenous isoenzyme (1977), Arch. Biochem. Biophys., 183, 73-82.
[Hoshino 1985] Hoshino, T.; Ishigura, I.; Ohta, Y. Rabbit liver alcohol dehydrogenase: purification and properties (1985), J. Biochem., 97, 1163-1172.
[Julia 1987] Julia, P.; Farres, J.; Pares, X. Characterization of three isoenzymes of rat alcohol dehydrogenase. Tissue distribution and physical and enzymatic properties (1987), Eur. J. Biochem., 162, 179-189.
[Mezey 1983] Mezey, E.; Potter, J.J. Separation and partial characterization of multiple forms of rat liver alcohol dehydrogenase (1983), Arch. Biochem. Biophys., 225, 787-794.
[Kedishvili 1995] Kedishvili, N.Y.; Bosron, W.F.; Stone, C.L.; Hurley, T.D.; Peggs, C.F.; Thomasson, H.R.; Popov, K.M.; Carr, L.G.; Edenberg, H.J.; Li, T.K. Expression and kinetic characterization of recombinant human stomach alcohol dehydrogenase. Active-site amino acid sequence explains substrate specificity copared with liver isozymes (1995), J. Biol. Chem., 270, 3625-3630.
[Nussrallah 1989] Nussrallah, B.A.; Dam, R.; Wagner, F.W. Characterization of Coturnix quail liver alcohol dehydrogenase enzymes (1989), Biochemistry, 28, 6245-6251.
[Juan 1981] Juan, E.; Gonzalez-Duarte, R. Determination of some biochemical and structural features of alcohol dehydrogenases from Drosophila simulans and Drosophila virilis. Comparison of their properties with the Drosophila melanogaster Adhs enzyme (1981), Biochem. J., 195, 61-69.
[Rella 1987] Rella, R.; Raia, C.A.; Pensa, M.; Pisani, F.M.; Gambacorta, A.; de Rosa, M.; Rossi, M. A novel archaebacterial NAD+-dependent alcohol dehydrogenase. Purification and properties (1987), Eur. J. Biochem., 167, 475-479.
[Kinoshita 1985] Kinoshita, S.; Kakizono, T.; Kadota, K.; Das, K.; Taguchi, H. Purification of two alcohol dehydrogenases from Zymomonas mobilis and their properties (1985), Appl. Microbiol. Biotechnol., 22, 249-254.
[Grondal 1983] Grondal, E.J.M.; Betz, A.; Kreuzberg, K. Partial purification and properties of alcohol dehydrogenase from unicellular green alga Chlamydomonas moewusii (1983), Phytochemistry, 22, 1695-1699.
[Ammendola 1992] Ammendola, S.; Raia, C.A.; Caruso, C.; Camardella, L.; D'Auria, S.; De Rosa, M.; Rossi, M. Thermostable NAD(+)-dependent alcohol dehydrogenase from Sulfolobus solfataricus: gene and protein sequence determination and relationship to other alcohol dehydrogenases (1992), Biochemistry, 31, 12514-12523.
[Stiborova 1979] Stiborova, M.; Leblova, S. Kinetics of the reaction catalysed by rape alcohol dehydrogenase (1979), Phytochemistry, 18, 23-24.
[Langston 1980] Langston, P.J.; Pace, C.N.; Hart, G.E. Wheat alcohol dehydrogenase iszymes. Purification, characterization, and gene expression (1980), Plant Physiol., 65, 518-522.
[Langston 1979] Langston, P.J.; Hart, G.E.; Pace, C.N. Purification and partial characterization of alcohol dehydrogenase from wheat (1979), Arch. Biochem. Biophys., 196, 611-618.
[Creaser 1985] Creaser, E.H.; Porter, R.L.; Britt, K.A.; Pateman, J.A.; Doy, C.H. Purification and preliminary characterization of alcohol dehydrogenase from Aspergillus nidulans (1985), Biochem. J., 225, 449-454.
[Yabe 1992] Yabe, M.; Shitara, K.; Kawashima, J.; Shinoyama, H.; Ando, A.; Fujii, T. Purification and properties of an alcohol dehydrogenase isozyme from a methanol-using yeast, Candida sp. N-16 (1992), Biosci. Biotechnol. Biochem., 56, 338-339.
[Rudge 1986] Rudge, J.; Bickerstaff, G.F. Purification and properties of an alcohol dehydrogenase from Sporotrichum pulverulentum (1986), Enzyme Microb. Technol., 8, 120-124.
[Indrati 1992] Indrati, R.; Ohita, Y. Purification and properties of alcohol dehydrogenase from a mutant strain of Candida guilliermondii (1992), Can. J. Microbiol., 38, 953-957.
[Drewke 1988] Drewke, C.; Ciriacy, M. Overexpression, purification and properties of alcohol dehydrogenase IV from Saccharomyces cerevisiae (1988), Biochim. Biophys. Acta, 950, 54-60.
[Pocker 1996] Pocker, Y.; Li, H. Mechanistic enzymology of liver alcohol dehydrogenase. Kinetic and stereochemical characterization of retinal oxidation and reduction (1996), Adv. Exp.Med. Biol., 6, 331-338.
[Keung 1996] Keung, W.M. Isolation and characterization of three alcohol dehydrogenase isozymes from Syrian golden hamster (1996), Alcohol. Clin. Exp. Res., 20, 213-220.
[Yin 1990] Yin, S.J.; Wang, M.F.; Liao, C.S.; Chen, C.M.; Wu, C.W. Identification of a human stomach alcohol dehydrogenase with distinctive kinetic properties (1990), Biochem. Int., 22, 829-835.
[Osterman 1993] Osterman, J.C.; Chiang, Y.; Markwell, J. Characterization of mutation-induced changes in the maize (Zea mays L.) ADH1-1S1108 alcohol dehydrogenase (1993), Biochem. Genet., 31, 497-506.
[Hensgens 1993] Hensgens, C.M.H.; Vonck, J.; van Beeumen, J.; Bruggen, E.F.J.; Hansen, T.A. Purification and characterization of an oxygen-labile, NAD-dependent alcohol dehydrogenase from Desulfovibrio gigas (1993), J. Bacteriol., 175, 2859-2863.
[Chinnawirotpisan 2003] Chinnawirotpisan, P.; Matsushita, K.; Toyama, H.; Adachi, O.; Limtong, S.; Theeragool, G. Purification and characterization of two NAD-dependent alcohol dehydrogenases (ADHs) induced in the quinoprotein ADH-deficient mutant of Acetobacter pasteurianus SKU1108 (2003), Biosci. Biotechnol. Biochem., 67, 958-965.
[Stroemberg 2002] Stroemberg, P.; Svensson, S.; Hedberg, J.J.; Nordling, E.; Hoog, J.O. Identification and characterisation of two allelic forms of human alcohol dehydrogenase 2 (2002), Cell. Mol. Life Sci., 59, 552-559.
[Plapp 2003] Plapp, B.V.; Berst, K.B. Specificity of human alcohol dehydrogenase 1C*2 (gamma2gamma2) for steroids and simulation of the uncompetitive inhibition of ethanol metabolism (2003), Chem. Biol. Interact., 143-144, 183-193.
[Martras 2004b] Martras, S.; Alvarez, R.; Martinez, S.E.; Torres, D.; Gallego, O.; Duester, G.; Farres, J.; de Lera, A.R.; Pares, X. The specificity of alcohol dehydrogenase with cis-retinoids. Activity with 11-cis-retinol and localization in retina (2004), Eur. J. Biochem., 271, 1660-1670.
[Nosova 1997] Nosova, T.; Jousimies-Somer, H.; Kaihovaara, P.; Jokelainen, K.; Heine, R.; Salaspuro, M. Characteristics of alcohol dehydrogenases of certain aerobic bacteria representing human colonic flora (1997), Alcohol. Clin. Exp. Res., 21, 489-494.
[Inoue 2005] Inoue, K.; Makino, Y.; Itoh, N. Purification and characterization of a novel alcohol dehydrogenase from Leifsonia sp. strain S749: a promising biocatalyst for an asymmetric hydrogen transfer bioreduction (2005), Appl. Environ. Microbiol., 71, 3633-3641.
[Machielsen 2006] Machielsen, R.; Uria, A.R.; Kengen, S.W.; van der Oost, J. Production and characterization of a thermostable alcohol dehydrogenase that belongs to the aldo-keto reductase uperfamily (2006), Appl. Environ. Microbiol., 72, 233-238.
[Kazuoka 2007] Kazuoka, T.; Oikawa, T.; Muraoka, I.; Kuroda, S.; Soda, K. A cold-active and thermostable alcohol dehydrogenase of a psychrotorelant from Antarctic seawater, Flavobacterium frigidimaris KUC-1 (2007), Extremophiles, 11, 257-267.
[Hirano 2005] Hirano, J.; Miyamoto, K.; Ohta, H. Purification and characterization of the alcohol dehydrogenase with a broad substrate specificity originated from 2-phenylethanol-assimilating Brevibacterium sp. KU 1309 (2005), J. Biosci. Bioeng., 100, 318-322.
[Raia 1996] Raia, C.A.; Caruso, C.; Marino, M.; Vespa, N.; Rossi, M. Activation of Sulfolobus solfataricus alcohol dehydrogenase by modification of cysteine residue 38 with iodoacetic acid (1996), Biochemistry, 35, 638-647.
[Giordano 1999] Giordano, A.; Cannio, R.; La Cara, F.; Bartolucci, S.; Rossi, M.; Raia, C.A. Asn249Tyr substitution at the coenzyme binding domain activates Sulfolobus solfataricus alcohol dehydrogenase and increases its thermal stability. (1999), Biochemistry, 38, 3043-3054.
[Chong 2007] Chong, P.K.; Burja, A.M.; Radianingtyas, H.; Fazeli, A.; Wright, P.C. Proteome and transcriptional analysis of ethanol-grown Sulfolobus solfataricus P2 reveals ADH2, a potential alcohol dehydrogenase (2007), J. Proteome Res., 6, 3985-3994.
[Raia 2001] Raia, C.A.; Giordano, A.; Rossi, M. Alcohol dehydrogenase from Sulfolobus solfataricus (2001), Methods Enzymol., 331, 176-195.
[Pennacchio 2008] Pennacchio, A.; Pucci, B.; Secundo, F.; La Cara, F.; Rossi, M.; Raia, C.A. Purification and characterization of a novel recombinant highly enantioselective short-chain NAD(H)-dependent alcohol dehydrogenase from Thermus thermophilus (2008), Appl. Environ. Microbiol., 74, 3949-3958.
[Hess 2008] Hess, M.; Antranikian, G. Archaeal alcohol dehydrogenase active at increased temperatures and in the presence of organic solvents (2008), Appl. Microbiol. Biotechnol., 77, 1003-1013.
[Cao 2008] Cao, Y.; Liao, L.; Xu, X.W.; Oren, A.; Wang, C.; Zhu, X.F.; Wu, M. Characterization of alcohol dehydrogenase from the haloalkaliphilic archaeon Natronomonas pharaonis (2008), Extremophiles, 12, 471-476.
[Yamada-Onodera 2007] Yamada-Onodera, K.; Fukui, M.; Tani, Y. Purification and characterization of alcohol dehydrogenase reducing N-benzyl-3-pyrrolidinone from Geotrichum capitatum (2007), J. Biosci. Bioeng., 103, 174-178.
[Abuin 2008] Abuin, E.; Lissi, E.; Leon, L. Kinetics of ethanol oxidation catalyzed by yeast alcohol dehydrogenase in aqueous solutions of sodium dodecylsulfate (2008), Protein J., 27, 247-252.
[Hoellrigl 2008] Hoellrigl, V.; Hollmann, F.; Kleeb, A.C.; Buehler, K.; Schmid, A. TADH, the thermostable alcohol dehydrogenase from Thermus sp. ATN1: a versatile new biocatalyst for organic synthesis (2008), Appl. Microbiol. Biotechnol., 81, 263-273.
[Pennacchio 2009] Pennacchio, A.; Esposito, L.; Zagari, A.; Rossi, M.; Raia, C.A. Role of Tryptophan 95 in substrate specificity and structural stability of Sulfolobus solfataricus alcohol dehydrogenase (2009), Extremophiles, 13, 751-761.
[Palma-Gutierrez 2008] Palma-Gutierrez, H.; Rodriguez-Zavala, J.; Jasso-Chavez, R.; Moreno-Sanchez, R.; Saavedra, E. Gene cloning and biochemical characterization of an alcohol dehydrogenase from Euglena gracilis (2008), J. Eukaryot. Microbiol., 55, 554-561.
[Kollock 2008] Kollock, R.; Frank, H.; Seidel, A.; Meinl, W.; Glatt, H. Oxidation of alcohols and reduction of aldehydes derived from methyl- and dimethylpyrenes by cDNA-expressed human alcohol dehydrogenases (2008), Toxicology, 245, 65-75.
[Pennacchio 2013a] Pennacchio, A.; Sannino, V.; Sorrentino, G.; Rossi, M.; Raia, C.A.; Esposito, L. Biochemical and structural characterization of recombinant short-chain NAD(H)-dependent dehydrogenase/reductase from Sulfolobus acidocaldarius highly enantioselective on diaryl diketone benzil (2013), Appl. Microbiol. Biotechnol., 97, 3949-3964.
[Pennacchio 2010a] Pennacchio, A.; Giordano, A.; Pucci, B.; Rossi, M.; Raia, C.A. Biochemical characterization of a recombinant short-chain NAD(H)-dependent dehydrogenase/reductase from Sulfolobus acidocaldarius (2010), Extremophiles, 14, 193-204.
[Elleuche 2013] Elleuche, S.; Fodor, K.; Klippel, B.; von der Heyde, A.; Wilmanns, M.; Antranikian, G. Structural and biochemical characterisation of a NAD+-dependent alcohol dehydrogenase from Oenococcus oeni as a new model molecule for industrial biotechnology applications (2013), Appl. Microbiol. Biotechnol., 97, 8963-8975.
[Giersberg 2012] Giersberg, M.; Degelmann, A.; Bode, R.; Piontek, M.; Kunze, G. Production of a thermostable alcohol dehydrogenase from Rhodococcus ruber in three different yeast species using the Xplor2 transformation/expression platform (2012), J. Ind. Microbiol. Biotechnol., 39, 1385-1396.
[Pennacchio 2013b] Pennacchio, A.; Rossi, M.; Raia, C.A. Synthesis of cinnamyl alcohol from cinnamaldehyde with Bacillus stearothermophilus alcohol dehydrogenase as the isolated enzyme and in recombinant E. coli cells (2013), Appl. Biochem. Biotechnol., 170, 1482-1490.
[Timpson 2012] Timpson, L.M.; Liliensiek, A.K.; Alsafadi, D.; Cassidy, J.; Sharkeym M.A.; Liddell, S.; Allers, T.; Paradisi, F. A comparison of two novel alcohol dehydrogenase enzymes (ADH1 and ADH2) from the extreme halophile Haloferax volcanii (2012), Appl. Microbiol. Biotechnol., 97, 195-203.
[Hirakawa 2004] Hirakawa, H.; Kamiya, N.; Kawarabayashi, Y.; Nagamune, T. Properties of an alcohol dehydrogenase from the hyperthermophilic archaeon Aeropyrum pernix K1 (2004), J. Biosci. Bioeng., 97, 202-206.
[Extance 2013] Extance, J.; Crennell, S.J.; Eley, K.; Cripps, R.; Hough, D.W.; Danson, M.J. Structure of a bifunctional alcohol dehydrogenase involved in bioethanol generation in Geobacillus thermoglucosidasius (2013), Acta Crystallogr. Sect. D, 69, 2104-2115.
[Wu 2013] Wu, X.; Zhang, C.; Orita, I.; Imanaka, T.; Fukui, T.; Xing, X.H. Thermostable alcohol dehydrogenase from Thermococcus kodakarensis KOD1 for enantioselective bioconversion of aromatic secondary alcohols (2013), Appl. Environ. Microbiol., 79, 2209-2217.
[Kirmair 2015] Kirmair, L.; Seiler, D.L.; Skerra, A. Stability engineering of the Geobacillus stearothermophilus alcohol dehydrogenase and application for the synthesis of a polyamide 12 precursor (2015), Appl. Microbiol. Biotechnol., 99, 10501-10513.
[Nagel 2013] Nagel, Z.D.; Cun, S.; Klinman, J.P. Identification of a long-range protein network that modulates active site dynamics in extremophilic alcohol dehydrogenases (2013), J. Biol. Chem., 288, 14087-14097.
[Takeda 2014] Takeda, M.; Anamizu, S.; Motomatsu, S.; Chen, X.; Thapa Chhetri, R. Identification and characterization of a mycobacterial NAD+-dependent alcohol dehydrogenase with superior reduction of diacetyl to (S)-acetoin (2014), Biosci. Biotechnol. Biochem., 78, 1879-1886.
[Laadan 2014] Laadan, B.; Wallace-Salinas, V.; Carlsson, A.J.; Almeida, J.R.; Radstroem, P.; Gorwa-Grauslund, M.F. Furaldehyde substrate specificity and kinetics of Saccharomyces cerevisiae alcohol dehydrogenase 1 variants (2014), Microb. Cell Fact., 13, 112.
[Ashraf 2017a] Ashraf, R.; Rashid, N.; Kanai, T.; Imanaka, T.; Akhtar, M. Pcal_1311, an alcohol dehydrogenase homologue from Pyrobaculum calidifontis, displays NADH-dependent high aldehyde reductase activity (2017), Extremophiles, 21, 1101-1110.
[Campbell 2010] Campbell, E.; Wheeldon, I.; Banta, S. Broadening the cofactor specificity of a thermostable alcohol dehydrogenase using rational protein design introduces novel kinetic transient behavior (2010), Biotechnol. Bioeng., 107, 763-774 .
[Solanki 2017] Solanki, K.; Abdallah, W.; Banta, S. Engineering the cofactor specificity of an alcohol dehydrogenase via single mutations or insertions distal to the 2'-phosphate group of NADP(H) (2017), Protein Eng. Des. Sel., 30, 373-380 .
[Dumont 2018] Dumont, S.; Bykova, N.V.; Khaou, A.; Besserour, Y.; Dorval, M.; Rivoal, J. Arabidopsis thaliana alcohol dehydrogenase is differently affected by several redox modifications (2018), PLoS ONE, 13, e0204530 .